MNXR161507: Phospholipid: diacylglycerol acyltransferase (16:1(9Z)/16:0/16:0)

Reaction: 1,2-Diacyl-sn-glycerol(16:1(9Z)/16:0) + Phosphatidylcholine(18:2(9Z,12Z)/16:0) = 1-18:2(9Z,12Z)-2-lysophosphatidylcholine + Triacylglycerol (16:1(9Z)/16:0/16:0)
Not balanced or not checked.
Compounds:
- 1,2-Diacyl-sn-glycerol(16:1(9Z)/16:0) (MNXM1091520; biggM:12dgr1619Z160)
- Phosphatidylcholine(18:2(9Z,12Z)/16:0) (MNXM1093779; biggM:pc182n6160)
- 1-18:2(9Z,12Z)-2-lysophosphatidylcholine (MNXM1091653; biggM:1agpc182)
- Triacylglycerol (16:1(9Z)/16:0/16:0) (MNXM1094190; biggM:tag1619Z160160)

The same reaction in each source database:
- BiGG PLDAGAT_HDE_PALM_PALM_PC_8_c (Phospholipid: diacylglycerol acyltransferase (16:1(9Z)/16:0/16:0)): 1-18:2(9Z,12Z)-2-lysophosphatidylcholine + Triacylglycerol (16:1(9Z)/16:0/16:0) = 1,2-Diacyl-sn-glycerol(16:1(9Z)/16:0) + Phosphatidylcholine(18:2(9Z,12Z)/16:0)
